tetrahydrotyrosine biosynthesis

Organism: Bacillus subtilis 168
Source: BsubCyc 2.6

Identifier: PWY8J2-2
Pathway class: Antibiotic Biosynthesis
Evidence: computational, experimental
References: PMID 15393423, 16749167, 4960795, 4991475, 4991476, 4205876, 3121591, 20052993

Steps:
1. prephenate + H+ => dihydro-4-hydroxyphenylpyruvate + CO2 (RXN8J2-4)
   enzyme: prephenate decarboxylase, encoded by bacA (BSU37740); evidence: experimental, PMID 20052993
2. dihydro-4-hydroxyphenylpyruvate => dihydro-4-hydroxyphenyl pyruvate isomer (RXN8J2-5; spontaneous)
   enzyme: H2HPP isomerase, encoded by bacB (BSU37730); evidence: experimental, PMID 20052993
3. dihydro-4-hydroxyphenyl pyruvate isomer + NADH + H+ => tetrahydro-4-hydroxyphenylpyruvate + NAD+ (RXN8J2-6)
   enzyme: H2HPP reductase, encoded by bacG (BSU37680); evidence: experimental, PMID 20052993
4. tetrahydro-4-hydroxyphenylpyruvate + L-phenylalanine => tetrahydrotyrosine + 2-oxo-3-phenylpropanoate + H+ (RXN8J2-7)
   enzyme: transaminase, encoded by bacF (BSU37690); evidence: experimental, PMID 20052993

Genes (4): bacA, bacB, bacG, bacF
